disp1 (ZFIN:ZDB-GENE-030911-7)
Organism: Danio rerio
Type: Gene Ontology causal activity model

Annotated activities:
- disp1 acts causally upstream of or within adenohypophysis development [mutant phenotype: PMID 12606279]
- disp1 acts causally upstream of or within blood circulation [mutant phenotype: PMID 9007249]
- disp1 acts causally upstream of or within retinal ganglion cell axon guidance [mutant phenotype: PMID 9007260]
- disp1 acts causally upstream of or within inner ear development [mutant phenotype: PMID 12588855]
- disp1 acts causally upstream of or within anterior/posterior pattern specification [mutant phenotype: PMID 12588855]
- disp1 acts causally upstream of or within smoothened signaling pathway [mutant phenotype: PMID 19948063]
- disp1 acts causally upstream of or within skeletal muscle tissue development [mutant phenotype: PMID 15110707]
- disp1 acts causally upstream of or within muscle cell fate specification [mutant phenotype: PMID 10642786]
- disp1 acts causally upstream of or within embryonic cranial skeleton morphogenesis [mutant phenotype: PMID 19948063]
- disp1 acts causally upstream of or within animal organ morphogenesis [mutant phenotype: PMID 15110707]